pentalenolactone D synthase
EC 1.14.13.170
Class: Oxidoreductases > Acting on paired donors, with incorporation or reduction of molecular oxygen > With NADH or NADPH as one donor, and incorporation of one atom of oxygen into the other donor
Systematic name: 1-deoxy-11-oxopentalenate,NADH:oxygen oxidoreductase (pentalenolactone-D-forming)
Also called: penE (gene name); pntE (gene name)

Reaction:
* 1-deoxy-11-oxopentalenate + NADPH + H+ + O2 = pentalenolactone D + NADP+ + H2O

Reactions in KEGG:
* 1-Deoxy-11-oxopentalenate + NADPH + H+ + Oxygen <=> Pentalenolactone D + NADP+ + H2O (R10154)

Substrates:
* 1-deoxy-11-oxopentalenate; NADPH; H+; O2

Products:
* pentalenolactone D; NADP+; H2O

Pathways:
* Biosynthesis of various antibiotics (map00998)
* Metabolic pathways (map01100)
* Biosynthesis of secondary metabolites (map01110)

Comment:
* A FAD-dependent oxygenase. Isolated from the bacteria Streptomyces exfoliatus and Streptomyces arenae. The ketone undergoes a biological Baeyer-Villiger reaction. Part of the pathway of pentalenolactone biosynthesis.

Orthologs:
* pentalenolactone D synthase (pntE, penE, K18091)

History:
* EC 1.14.13.170 created 2012

References:
* Seo MJ et al. Genome mining in Streptomyces. Elucidation of the role of Baeyer-Villiger monooxygenases and non-heme iron-dependent dehydrogenase/oxygenases in the final steps of the biosynthesis of pentalenolactone and neopentalenolactone. Biochemistry 50:1739-54 (2011) PMID:21250661
